Organism: Bacillus subtilis 168
Source: DBTBS 4.1
Positions: relative to the transcription start

Repressed targets (5):
Operon yurPONML
  - yurP: site ATATAATGTTATATAACGTTATATAATAAAAACGAGGAGTGAAGGATTTG at +1:+50, Deppe VM, et al. (2011): PE GS RG
  - yurO
  - yurN
  - yurM
  - yurL

Regulon: YurK regulon
None
